A compound

[Properties]
* Formula: C25H22ClNO3
* Exact mass: 419.1288
* Mol weight: 419.90

[Classification]
* Endocrine disrupting compounds > Pesticides and herbicides > Pyrethroid pesticides
* Pesticides > Pesticides > Insecticides > Pyrethroid insecticides

Name of this compound: Fenvalerate
KEGG compound C10988
Also called: Pydrin

[Comment]
* Same as: D07952

[Cross-references]
* CAS: 51630-58-1
* PubChem: 13171
* NIKKAJI: J3.515G
